Reaction: AH2 + progesterone + O2 = A + 17alpha-hydroxyprogesterone + H2O
Not balanced or not checked.
Compounds:
- AH2 (MNXM1102421; seedM:cpd11610)
- progesterone (MNXM730474; chebi:17026), C21H30O2, charge 0, SMILES CC(=O)[C@H]1CC[C@H]2[C@@H]3CCC4=CC(=O)CC[C@]4(C)[C@H]3CC[C@]12C
- O2 (MNXM735438; chebi:15379), O2, charge 0, SMILES O=O
- A (MNXM35; chebi:13193), H4*, charge 0, SMILES [H][*]([H])([H])[H]
- 17alpha-hydroxyprogesterone (MNXM730450; chebi:17252), C21H30O3, charge 0, SMILES CC(=O)[C@@]1(O)CC[C@H]2[C@@H]3CCC4=CC(=O)CC[C@]4(C)[C@H]3CC[C@@]21C
- H2O (WATER; mnx:WATER), H2O, charge 0, SMILES [H]O[H]

The same reaction in each source database:
- ModelSEED: O2 + Progesterone + AH2 = H2O + 17alpha-Hydroxyprogesterone + A

Names: Progesterone,hydrogen-donor:oxygen oxidoreductase (17-alpha-hydroxylating); (17-alpha-hydroxylating); Progesterone,hydrogen-donor:oxygen oxidoreductase; R02211
EC numbers: 1.14.99.9 (Transferred entry: 1.14.14.19)
Source identifiers: ModelSEED rxn06128
MetaNetX MNXR135152
